histidine ammonia-lyase (hutH, PA5098)

Organism: Pseudomonas aeruginosa PAO1
Location: Cytoplasmic
General function: cellular amino acid metabolic process, histidine catabolic process, biosynthetic process
Specific function: histidine ammonia-lyase activity, ammonia-lyase activity, catalytic activity

Reactions
L-histidine => ammonium + urocanate

Gene Ontology
Component: cytoplasm
Function: histidine ammonia-lyase activity; ammonia-lyase activity; catalytic activity
Process: cellular amino acid metabolic process; histidine catabolic process; biosynthetic process